Relations of Homo sapiens SLC9A2 in HumanCyc, through Pathway Commons
The pairs below are inferred automatically from reactions and complexes. Any citations are for those, not for the pair itself.

SLC9A2 catalyses a step that follows the step catalysed by ATP1A1 [PMID 2430951, 2477373, 2536298, 2559024, 2581505, 2838329 and 20 more]; ATP1A2 [PMID 2430951, 2477373, 2536298, 2559024, 2581505, 2838329 and 20 more]; ATP1A3 [PMID 2430951, 2477373, 2536298, 2559024, 2581505, 2838329 and 20 more]; ATP1A4 [PMID 2430951, 2477373, 2536298, 2559024, 2581505, 2838329 and 20 more]; ATP1B1 [PMID 2430951, 2477373, 2536298, 2559024, 2581505, 2838329 and 20 more]; ATP1B2 [PMID 2430951, 2477373, 2536298, 2559024, 2581505, 2838329 and 20 more]; ATP1B3 [PMID 2430951, 2477373, 2536298, 2559024, 2581505, 2838329 and 20 more]; FXYD2 [PMID 2430951, 2477373, 2536298, 2559024, 2838329, 7631746 and 12 more]; NKAIN1; NKAIN2; NKAIN3; NKAIN4; SLC24A2 [PMID 2536298, 2581505, 7631746, 7759094, 8199403, 8595899 and 9 more]; SLC24A3 [PMID 2536298, 2581505, 7631746, 7759094, 8199403, 8595899 and 9 more]; SLC24A4; SLC24A5; SLC8A1; SLC8A2 [PMID 2484986, 2536298, 2581505, 7631746, 7759094, 8199403 and 5 more].
SLC9A2 catalyses a step that precedes the step catalysed by ATP1A1 [PMID 2430951, 2477373, 2536298, 2559024, 2581505, 2838329 and 20 more]; ATP1A2 [PMID 2430951, 2477373, 2536298, 2559024, 2581505, 2838329 and 20 more]; ATP1A3 [PMID 2430951, 2477373, 2536298, 2559024, 2581505, 2838329 and 20 more]; ATP1A4 [PMID 2430951, 2477373, 2536298, 2559024, 2581505, 2838329 and 20 more]; ATP1B1 [PMID 2430951, 2477373, 2536298, 2559024, 2581505, 2838329 and 20 more]; ATP1B2 [PMID 2430951, 2477373, 2536298, 2559024, 2581505, 2838329 and 20 more]; ATP1B3 [PMID 2430951, 2477373, 2536298, 2559024, 2581505, 2838329 and 20 more]; FXYD2 [PMID 2430951, 2477373, 2536298, 2559024, 2838329, 7631746 and 12 more]; NKAIN1; NKAIN2; NKAIN3; NKAIN4; SLC24A2 [PMID 2536298, 2581505, 7631746, 7759094, 8199403, 8595899 and 9 more]; SLC24A3 [PMID 2536298, 2581505, 7631746, 7759094, 8199403, 8595899 and 9 more]; SLC24A4; SLC24A5 [PMID 2536298, 7631746, 9933641, 10444453, 16850186, 18166528 and 2 more]; SLC8A1; SLC8A2 [PMID 2484986, 2536298, 2581505, 7631746, 7759094, 8199403 and 5 more].
SLC9A2 controls transport of the chemical sodium(1+) [PMID 2536298, 7631746, 9933641, 10444453, 16850186].